Possible paracrine mechanisms controlling self-renewal of spermatogonia in juvenile testis
FSH regulates RA signaling to commit spermatogonia into differentiation pathway and meiosis. Maryam Khanehzad, et al. Reprod Biol Endocrinol. 2021;19:4. PMC7789255, F1

The possible paracrine mechanisms controlling self-renewal of spermatogonia in juvenile testis. Spermatogonia are in close contact with Sertoli cells which provide structural support and paracrine factors to the developing spermatogenic cells. The self-renewal and proliferation factor GDNF expressed by Sertoli cells is responsible for transcriptional activation of Zbtb16 and Lin28B and thereby preventing spermatogonia to enter differentiation pathway. Sertoli cells are the source of paracrine RA signaling pathway. In Sertoli cells, retinol is oxidized to retinal by RDH10 and then to RA by RALDH1a1. However, the amount of RA produced by Sertoli cells within juvenile testis is not robust to initiate spermatogonia differentiation possibly due to the low amount of CRABP2 which is considered for activating of RA signaling in Sertoli cells as well as the high amount of CRABP which is considered for degrading of RA signaling within spermatogonia. Black arrows refer to retinol metabolism and RA signaling pathway. Blue arrows refer to endogenous factors that promote spermatogonia proliferation and self-renewal but at the same time inhibits spermatogonial differentiation and meiotic entry. RBP4, retinol binding protein 4; STRA6, stimulated by retinoic acid gene 6 cell membrane receptor; CRBP, cellular retinol binding protein; LRAT, lecithin retinol transferase; RDH10, retinol dehydrogenase 10; RALDH1a1, retinaldehyde dehydrogenase 1a1; RA, retinoic acid; CYP26, cytochrome P-450 enzymes from the cyp26 family; CRABP, cellular retinoic acid binding protein; RAR, retinoic acid receptor; RXR, rexinoid receptor;. RARE, retinoic acid respond element; ATRAID, All-Trans Retinoic Acid Induced Differentiation Factor; Stra8, stimulated by retinoic acid 8; Rec8, REC8 like meiotic recombination protein; GDNF, Glial cell-derived neurotrophic factor; GFRα1, GDNF family receptor α1; Nanos2, Nanos Homolog 2; Sohlh1/2, Spermatogenesis- And Oogenesis-Specific Basic Helix-Loop-Helix-Containing Protein 1,2; Zbtb16, Zinc finger and BTB domain containing 16; Lin28B, Lin-28 homolog B; c-Kit, V-Kit Hardy-Zuckerman 4 Feline Sarcoma Viral Oncogene-Like Protein

Possible Homo sapiens genes, matched automatically to the figure's text: LRAT, LIN28B, ZBTB16, RDH10, RDH11, REC8, RET, GDNF, SOHLH1, SOHLH2, CYP26A1, CYP26B1, CYP26C1, CRABP1, CRABP2
